MNXR140586: reaction in the MetaNetX namespace

Reaction: diphosphate (MNXM11) + prebassianin A (MNXM1368242) + 2 H(+) (MNXM1) + AMP (MNXM728294) + a soluble [acyl-carrier protein] (MNXM740695) = an 8,10-dimethyl-3-oxo-4,6,8-dodecatrienoyl-[acp] (MNXM147883) + ATP (MNXM3) + L-tyrosine (MNXM76)
Mass and charge balanced.
EC numbers: 6.3.2

The same reaction in each source database:
- MetaCyc RXN-15898: an 8,10-dimethyl-3-oxo-4,6,8-dodecatrienoyl-[acp] + ATP + L-tyrosine => prebassianin A + AMP + diphosphate + a soluble [acyl-carrier protein] + 2 H+
